COBLL1 (Homo sapiens): relations recorded in Comparative Toxicogenomics Database
Gene-to-gene relations here were derived automatically, often by joining two papers through a shared chemical. They need not mean that one gene acts on the other.

COBLL1 has its expression controlled by NOG [PMID 27188386]; PPARG [PMID 16197558].
COBLL1 is affected by 2,3,7,8-tetrachlorodibenzodioxine [PMID 20106945, 21215274, 21570461, 21632981, 22298810, 26290441 and 3 more]; 2,4,6-tribromophenol [PMID 31675489]; 2,4-dibromophenyl 2,4,6-tribromophenyl ether [PMID 31675489]; 3,3',5,5'-tetrabromobisphenol A [PMID 31675489]; Arsenic Trioxide [PMID 15761015]; FR900359 [PMID 37730182]; aflatoxin B1 [PMID 27153756]; all-trans-retinoic acid [PMID 21934132]; aristolochic acid A [PMID 33212167]; atrazine [PMID 22378314, 36841081]; benzo[a]pyrene [PMID 20106945, 21632981, 33278487]; benzo[a]pyrene diol epoxide I [PMID 19150397]; bisphenol A [PMID 31601247]; bisphenol F [PMID 31601247]; cadmium atom [PMID 35301059]; caffeine [PMID 35688186]; ciglitazone [PMID 16197558]; clorgyline [PMID 19691856]; cobalt dichloride [PMID 19320972]; copper(II) sulfate [PMID 19549813]; coumarin [PMID 35688186]; cyclosporin A [PMID 27989131]; cytarabine [PMID 21198554]; dexamethasone [PMID 25047013]; dorsomorphin [PMID 27188386].
COBLL1 is affected by doxorubicin [PMID 29803840]; fulvestrant [PMID 31601247]; hexadecanoic acid [PMID 28073184]; ivermectin [PMID 32959892]; methylmercury chloride [PMID 23179753]; panobinostat [PMID 26272509, 27188386]; phenylmercury acetate [PMID 26272509, 27188386]; potassium chromate [PMID 22714537]; quercetin [PMID 21632981]; rotenone [PMID 28374803, 29955902]; sodium arsenite [PMID 22714537, 34032870, 36209798]; sulforaphane [PMID 31838189]; sunitinib [PMID 31533062]; trichostatin A [PMID 24935251, 26272509, 27188386]; triclosan [PMID 30510588]; tris(2-butoxyethyl) phosphate [PMID 29024780]; valproic acid [PMID 26272509, 27188386, 29154799].